Diphthine (cpd11893) in ModelSEED biochemistry

formula C14H21R2N5O4, charge 0, mass 325.0; SMILES *NC(=O)[C@H](Cc1c[nH]c(CC[C@@H](C(=O)[O-])[N+](C)(C)C)n1)NC(*)=O

Synonyms: EF-2 diphthine; Elongation factor 2 diphthine; Peptide diphthine

KEGG C01573

Formed in:
- S-Adenosyl-L-methionine + 2-[3-Carboxy-3-(dimethylammonio)propyl]-L-histidine <=> S-Adenosyl-homocysteine + H+ + Diphthine (rxn12114, EC 2.1.1.98)
- 3 S-Adenosyl-L-methionine + 2-(3-Carboxy-3-aminopropyl)-L-histidine <=> 3 S-Adenosyl-homocysteine + 3 H+ + Diphthine (rxn40143)
Consumed in:
- ATP + NH3 + Diphthine <=> ADP + Phosphate + H+ + Diphthamide (rxn06425, EC 6.3.1.14, 6.3.2.22)
- ATP + NH3 + Diphthine <=> PPi + AMP + H+ + Diphthamide (rxn39410)